Organism: Homo sapiens
Assembly: Heterotetramer

Components:
RXRA (Retinoic acid receptor RXR-alpha, UniProt P19793), 2 copies
NCOA1 (Nuclear receptor coactivator 1, UniProt Q15788), 2 copies

Ligands: 9-cis-retinoic acid (CHEBI:50648)
Evidence: physical interaction evidence used in manual assertion (ECO:0000353); intact:EBI-8105693
References: PMID 20682316, PMID 19917671, PMID 21049972, PMID 9430642

Complex: RXRalpha-NCOA1 activated retinoic acid receptor complex
Complex Portal accession: CPX-5342
Also called: RXRA-SRC1 complex; NR2B1-SRC1 complex; NR2B1-NCOA1 complex; RXRA-NCOA1 activated retinoic acid receptor complex

Member of the nuclear receptor (NR) family of ligand-regulated transcription factor complexes controlling the expression of numerous genes with a role in cellular differentiation, proliferation and apoptosis. The 9-cis retinoic acid receptor (retinoid X receptor, RXRA) is an important member of the nuclear receptor family because it forms heterodimers with many other receptors, including the all-trans retinoic acid receptors (RARs). Like other NRs, RXRA contains DNA-binding and ligand-binding domain (DBD, LBD). In the absence of agonist, the complex recruits the corepressor proteins NCoR or SMRT and associated factors such as histone deacetylases or DNA-methyl transferases that may lead to an inactive condensed chromatin structure, preventing transcription. Upon ligand binding, RXRs undergo a conformational change that results in the release of corepressors and transcriptional coactivators, such as NCOA1, are recruited to the LBD which activates transcription.

Properties: Coactivator NCOA1 contains an LXXLL motif (where X is any amino acid) which forms strong ligand-dependent interactions with members of the retinoic acid receptor superfamily of proteins. Unusually for class II nuclear receptors, RXRA also forms transcriptionally active homodimers (CPX-664) although their physiological significance is not clear.

Gene Ontology: transcription regulator complex (GO:0005667); positive regulation of transcription from RNA polymerase II promoter (GO:0045944); RNA polymerase II regulatory region sequence-specific DNA binding (GO:0000977); retinoic acid binding (GO:0001972); retinoic acid-responsive element binding (GO:0044323); nuclear receptor activity (GO:0004879)